WDR48 (Homo sapiens): relations recorded in Comparative Toxicogenomics Database

WDR48 is affected by Arsenic [PMID 25304211]; FR900359 [PMID 37730182]; N(alpha)-methyl-L-tryptophan [PMID 31054353]; Resveratrol [PMID 23557933]; benzo[a]pyrene diol epoxide I [PMID 26238291]; bortezomib [PMID 20977926]; caffeine [PMID 35688186]; cylindrospermopsin [PMID 24921660]; dicrotophos [PMID 28302478]; doxorubicin [PMID 29803840]; formaldehyde [PMID 23649840]; methylarsonous acid [PMID 23487506]; naphthoquinone [PMID 23811387]; phenobarbital [PMID 19159669]; sodium arsenite [PMID 28595984, 34032870]; sunitinib [PMID 31533062]; testosterone [PMID 33359661]; testosterone enanthate [PMID 17440010]; valproic acid [PMID 23179753, 27188386, 28001369].